Reaction: tetradecanoate (MNXM314) + sn-glycero-3-phosphoethanolamine (MNXM734941) = 1-Acyl-sn-glycero-3-phosphoethanolamine tetradecanoyl (MNXM6598) + H2O (WATER)
Not balanced or not checked.
Compounds:
- tetradecanoate (MNXM314; chebi:30807), C14H27O2, charge -1, SMILES CCCCCCCCCCCCCC(=O)[O-]
- sn-glycero-3-phosphoethanolamine (MNXM734941; chebi:143890), C5H14NO6P, charge 0, SMILES [NH3+]CCOP(=O)([O-])OC[C@H](O)CO
- 1-Acyl-sn-glycero-3-phosphoethanolamine tetradecanoyl (MNXM6598; seedM:cpd15314)
- H2O (WATER; mnx:WATER), H2O, charge 0, SMILES [H]O[H]

The same reaction in each source database:
- ModelSEED: H2O + 1-Acyl-sn-glycero-3-phosphoethanolamine tetradecanoyl = H+ + Glycerophosphoethanolamine + Myristic acid

Names: Lysophospholipase L1 (2-acylglycerophosphoethanolamine, n-C14:0) (periplasm); LPLIPAL1E140pp; Lysophospholipase L1 (2-acylglycerophosphoethanolamine, n-C14:0); lysophospholipase
EC numbers: 3.1.1.5 (lysophospholipase)
Source identifiers: ModelSEED rxn08804
MetaNetX MNXR135848
